FUBP1 (far upstream element binding protein 1)
Homo sapiens, TRRUST v2

Content: regulatory links found by sentence-based text mining and checked by hand

Targets, direction not stated (2):
- MYC (MYC proto-oncogene, bHLH transcription factor): PMID 11239393, 18193062, 24117486
- CDKN1A (cyclin dependent kinase inhibitor 1A): PMID 24117486
